Possible Homo sapiens genes, matched automatically to the figure's text: GSK3A, AGK, LETM1, BRSK1, RAC1, ACTN2, ARF1, ERC2, GRM5, EPHA4, SYNPO, BSN, PTPN11, SYT7, AMPH, RAB3C, MAP4, DAP3, RHEB, RTN4, HOMER1, EIF3A, EIF3K

Caption: Visualization analysis of pathways identified from normalized, significantly differentially-SUMO-enriched proteins. (A) An ontology network, constructed from the protein interaction network extractor (PINE) tool, yielded enrichment-related relationships based on peptide-level fold-changes for Huntington’s disease (HD) versus non-transgenic (NT) conditions between the following Gene Ontology terms: regulation of synaptic plasticity; synaptic vesicle membrane; activation of NMDA receptors and postsynaptic events; neuron to neuron synapse; and activation of the mRNA on binding of cap-binding complex and eIFs and binding to 43S pathways. The fold-change of each peptide is projected onto its corresponding protein and is represented in red (for upregulated peptides) and/or blue (for downregulated peptides); the darker the shade, the greater the degree of fold-change between the HD versus NT conditions. For proteins with more than one significantly differentially expressed peptide (for example, SYNPO), the node is sectioned into multiple peptides, with each section depicting the fold-change associated with its corresponding peptide. Additionally, the central enrichment nodes (showing the various ontologies) are in orange or blue to depict overall up- or down-regulation, respectively, based on whether the majority of their associated peptides were up- or down-regulated. (B) The doughnut network depicts protein–protein interactions for proteins associated with the pathway terms in A. Each protein is shaped in the form of a doughnut, with the colour of the doughnut representing the associated pathway terms. For proteins associated with more than one pathway term (for example, ACTN2), the doughnut is sectioned into multiple colours, each representing a different pathway term
Paper: Dysregulation of protein SUMOylation networks in Huntington’s disease R6/2 mouse striatum. Marketta Kachemov, et al. Brain. 2025 Apr;148(4). PMC11969464, F3
Pathway figure: Visualization analysis of pathways identified from normalized, significantly differentially-SUMO-enriched proteins
